MNXR187832: reaction in the MetaNetX namespace

Reaction: 2 DNA-thymidines = hn + a cyclobutane dimer of non-adjacent thymidines in DNA
Not balanced or not checked.

The same reaction in each source database:
- ModelSEED rxn48141: hn + DNA-thymidine-dimer = 2 DNA-thymidines
